Candidate Homo sapiens genes, from OCR of the figure and alias matching: NPR1, SUMO3, NPR3, CUL3

Caption: A working model of NPR1, NPR3, and NPR4. The left side of the diagram, partially separated by a dashed line, depicts the regulation of NPR1-dependant defense genes in SA naïve cells. At low SA concentrations, S-nitrosylation of NPR1Cys156 by GSNO encourages the existence of NPR1 in its oligomeric form. The oligomeric form of NPR1 is predominantly found within the cytoplasm. To prevent the uninduced expression of SAR-related genes, several mechanisms are in place to suppress NPR1-dependant defense gene expression. Phosphorylation of NPR1Ser55/59 suppresses defense gene expression and prevents sumoylation of NPR1 by SUMO3, an important aspect of NPR1 activation. The N-terminal BTB/POZ domain of NPR1 interacts with and suppresses the function of the C-terminal transactivation domain of NPR1. Additionally, NIMIN proteins interact with NPR1 to suppress gene expression. Paralogs of NPR1, NPR3, and NPR4, interact with TGA2/TGA5/TGA6 to further suppress transcription. Certain WRKY transcription factors act as transcriptional repressors of a subset of SAR-related genes. Finally, NPR1 is degraded by the 26S proteasome following CUL3-mediated ubiquitinylation. However, NPR1 is unable to directly interact with CUL3 and E3 ligases, likely requiring a substrate adapter. The right side of the diagram depicts NPR1 regulation in SAR-induced cells where SA concentration is elevated either due to exogenous application of SA/one of its functional analogs or during biotrophic/hemibiotrophic pathogen challenge. Increased oxidative stress and subsequent increases in antioxidant production leads to the reduction of NPR1Cys156, specifically by thioredoxins, leading to the disassembly of the NPR1 oligomer. Within the cytoplasm, NPR1 antagonizes the JA-defense response pathway. Monomeric NPR1 is then translocated to the nucleus via the action of a bipartite nuclear localization signal. Within the nucleus, NPR1 suppresses the expression of ICS1 which is essential to SA synthesis in response to pathogenic stress, forming a negative feedback loop. Phosphorylation of NPR1Ser11/15 within the N-terminal IκB-like phosphodegron motif both enhances interaction with SUMO3 and targets NPR1 for ubiquitinylation and degradation by the 26S proteasome. Sumoylation of NPR1 by SUMO3 also increases and decreases association of NPR1 with TGA and WRKY transcription factors, respectively. SUMO3 is also required for phosphorylation of NPR1Ser11/15, creating an amplification loop which leads to the activation of more NPR1, increasing SAR-related gene expression. Interaction of SA and NPR1 requires a transition metal. Following binding of SA to NPR1 a conformational change of C-terminal transactivation domain of NPR1 decreases its affinity for the inhibitory N-terminal BTB/POZ domain. In turn, the BTB/POZ domain of NPR1 interacts with the N-terminal repression domain of TGA transcription factors, thereby activating transcription. Furthermore, binding of SA to NPR1 alters its interaction with NIMINs, relieving repression. Moreover, binding of SA to NPR3/NPR4 diminishes their ability to suppress SAR-related gene expression. Turnover of NPR1 through degradation by the 26S proteasome is essential to preserving peak gene expression and is required for the complete induction of SAR.
Paper: The NONEXPRESSOR OF PATHOGENESIS-RELATED GENES 1 (NPR1) and Related Family: Mechanistic Insights in Plant Disease Resistance. Robert Backer, et al. Front Plant Sci. 2019;10:102. PMC6381062, F2
Pathway figure: A working model of NPR1, NPR3, and NPR4
